Pathway figure: Iron acquisition pathway in developing erythroblasts The Fe(III)-Tf complex binds to specific receptors present on the cell surface, inducing the formation of an endocytic vesicle
Paper: Molecular basis of inherited microcytic anemia due to defects in iron acquisition or heme synthesis. Achille Iolascon, et al. Haematologica. 2009 Mar;94(3):395-408. PMC2649346, F1
Automatic matches of the figure's words to Homo sapiens gene names (unchecked): ELF2, ACO1, HBG2, HBQ1, FES, HBB, HBD, HBZ, EIF2AK1, HBG1, HBE1, HBA1, HBM, HBA2

Caption: The iron acquisition pathway in developing erythroblasts The Fe(III)-Tf complex binds to specific receptors present on the cell surface, inducing the formation of an endocytic vesicle. Acidification of the endosome will release iron from transferrin and Steap3, an erythroid-specific reductase, will reduce iron to its ferrous Fe(II) state. DMT1/Nramp2, a proton and Fe(II) co-transporter present in the endosomal membrane (see putative structure in lower insert) will export iron into the cytosol. Most of the iron will be targeted to mitochondria to participate in heme synthesis or in Fe/S cluster assembly. Mitoferrin is part of the mitochondrial iron transport machinery. Ferrochelatase, the last enzyme of the heme biosynthetic pathway, catalyzes the insertion of Fe(II) into PPIX to form heme (right insert) Illustration by Jean-Pierre Laigneau.
